menaquinol-12 biosynthesis

Organisms with evidence: not recorded in this copy
Source: MetaCyc

Steps:
1. all-trans-dodecaprenyl diphosphate + 1,4-dihydroxy-2-naphthoate + H+ => demethylmenaquinol-12 + diphosphate + CO2 (EC 2.5.1.74; RXN-9360)
   no enzyme is linked to this step in the database
2. S-adenosyl-L-methionine + demethylmenaquinol-12 => menaquinol-12 + S-adenosyl-L-homocysteine + H+ (EC 2.1.1.163; RXN-9363)
   no enzyme is linked to this step in the database

Identifier: PWY-5892
Synonyms: vitamin K2 biosynthesis; menaquinone-12 biosynthesis
Pathway class: Menaquinol Biosynthesis
Part of: superpathway of menaquinol-12 biosynthesis
Linked pathways: 1,4-dihydroxy-2-naphthoate -> 2-carboxy-1,4-naphthoquinol biosynthesis
Expected taxonomic range: Microbacteriaceae; Prevotellaceae
